Pathway figure: A genetic switch for worker nutrition-mediated traits in honeybees
Paper: A genetic switch for worker nutrition-mediated traits in honeybees. Annika Roth, et al. PLoS Biol. 2019 Mar;17(3):e3000171. PMC6428258, F5

Caption: (a) Schematic presentation of the mutant effects of fem and dsx gene on size polyphenism. Genetic female bees reared on worker nutrition produce only small reproductive organs. Genetic females with a mutant fem gene show no small size polyphenism of reproductive organs. Genetic females that have a mutated dsx (operating downstream of fem) do show size polyphenism of the intersex reproductive organ and male-like gonads. Thus, we conclude that the fem gene is required for the small size polyphenism. Crosses mark the genes that we compromised using CRISPR/Cas9-induced mutations. (b) The role of the fem gene for caste development. The gene products of the sex determination pathway (Fem, DsxF, DsxM) are shown in red (female) and blue (male) boxes. The nutrition-mediated process is shown in pink. Arrows indicate regulatory relationships. CRISPR/Cas9, clustered regularly interspaced short palindromic repeats/CRISPR-associated protein 9.
